A pathway in Homo sapiens.

Steps of the pathway (the order is not curated; it follows the arrows of the diagram):
1. Acrylamide (AA) + Valine -> AA-Val
2. Acrylamide (AA) -> Glycidamide (GA) (catalysed by CYP2E1)
3. Acrylamide (AA) + Glutathione -> AA-GSH
4. Glycidamide (GA) + Valine -> GA-Val
5. Glycidamide (GA) -> N7-GA-Guanine
6. Glycidamide (GA) -> N3-GA-Adenosine
7. Glycidamide (GA) + Glutathione -> GA-GSH
8. GA-GSH -> GAMA
9. AA-GSH -> AAMA

Gene products (1): CYP2E1

Small molecules: Acrylamide (AA), AAMA, N7-GA-Guanine, AA-GSH, Glutathione, AA-Val, Valine, Glycidamide (GA), GAMA, GA-Val, N3-GA-Adenosine, GA-GSH

Pathway name: Acrylamide biotransformation and exposure biomarkers
Homo sapiens pathway, WikiPathways WP4233
Classified as: kidney cell; glutathione conjugates processing - the mercapturic acid pathway; phase I biotransformation pathway via cytochrome P450; classic metabolic pathway; hepatocyte

Acrylamide (AA) is absorbed from the gastrointestinal tract and is converted to toxic glycidamide (GA) by cytochrome P450 2E1. Both AA and GA are coupled with glutathione (GSH) in the liver to form conjugates that are metabolized in the kidney and urinary tract to form modified merbapturic acids (AAMA and GAMA) that serve as biomarkers for AA in urine. Meanwhile, haemoglobin adducts are formed in the blood, including AA-Valine and GA-Valine. Genotoxic and carcinogenic activity is mediated by GA and the formation of DNA adducts with guanine and adenosine.

Diagram labels: Blood biomarkers; Genotoxicity and carcinogenicity; Liver; DNA; Urinary biomarkers; Kidney and Urinary Tract
References:
- Rietjens IMCM et al. (2018) Exposure assessment of process-related contaminants in food by biomarker monitoring. Arch Toxicol. PMID 29302712